# Choline sulfate
KEGG compound C00919

## Properties
- Formula: C5H13NO4S
- Exact mass: 183.0565
- Mol weight: 183.23

## Reactions
- 3'-Phosphoadenylyl sulfate + Choline <=> Adenosine 3',5'-bisphosphate + Choline sulfate (R01027, EC 2.8.2.6)
- Choline sulfate + H2O <=> Choline + Sulfate (R01028, EC 3.1.6.6)

## Pathways
- ABC transporters (map02010)

## Cross-references
- CAS: 4858-96-2
- PubChem: 4173
- ChEBI: 16822
- KNApSAcK: C00001530
- J-GLOBAL: J814.134G
